RHEA:15049: GDP-glucosidase

Enzyme classification: EC 3.2.1.42, GDP-glucosidase
Equation: GDP-alpha-D-glucose + H2O = D-glucose + GDP + H(+)
Left side:
- GDP-alpha-D-glucose [GDP-α-D-glucose(2−)]: CHEBI:62230; formula C16H23N5O16P2, charge -2; SMILES Nc1nc2c(ncn2[C@@H]2O[C@H](COP(=O)([O-])OP(=O)([O-])O[C@H]3O[C@H](CO)[C@@H](O)[C@H](O)[C@H]3O)[C@@H](O)[C@H]2O)c(=O)[nH]1
- H2O [water]: CHEBI:15377; formula H2O, charge 0; SMILES O
Right side:
- D-glucose [D-glucopyranose]: CHEBI:4167; formula C6H12O6, charge 0; SMILES OC[C@H]1OC(O)[C@H](O)[C@@H](O)[C@@H]1O
- GDP [GDP(3−)]: CHEBI:58189; formula C10H12N5O11P2, charge -3; SMILES Nc1nc2c(ncn2[C@@H]2O[C@H](COP(=O)([O-])OP(=O)([O-])[O-])[C@@H](O)[C@H]2O)c(=O)[nH]1
- H(+) [hydron]: CHEBI:15378; formula H, charge 1; SMILES [H+]
Reaction SMILES (left to right): NC1=NC2=C(/N=C\N2[C@@H]2O[C@H](COP(=O)([O-])OP(=O)([O-])O[C@H]3O[C@H](CO)[C@@H](O)[C@H](O)[C@H]3O)[C@@H](O)[C@H]2O)C(=O)N1.[H]O[H]>>OC[C@H]1OC(O)[C@H](O)[C@@H](O)[C@@H]1O.NC1=NC2=C(N=CN2[C@@H]2O[C@H](COP(=O)([O-])OP(=O)([O-])[O-])[C@@H](O)[C@H]2O)C(=O)N1.[H+]
Status: approved, chemically balanced.
Gene Ontology function: GO:0047917 GDP-glucosidase activity
Cross-references: EcoCyc GDP-GLUCOSIDASE-RXN; MetaCyc GDP-GLUCOSIDASE-RXN; KEGG R00337

Literature: PMID:6468386
